Pathway figure: Analysis of miRNA Expression in Patients with Rheumatoid Arthritis during Olokizumab Treatment
Paper: Analysis of miRNA Expression in Patients with Rheumatoid Arthritis during Olokizumab Treatment. Irina V. Bure, et al. J Pers Med. 2020 Dec;10(4):205. PMC7712090, F2
Automatic matches of the figure's words to Homo sapiens gene names (unchecked): IL6ST, GRB2, JUN, MAP2K1, IL6R, IL6, FOS, SOS1, ELK1, PTPN11, RAF1, JAK1, HRAS, JAK2, SRF, STAT3, CSNK2A1

Caption: Associations of studied miRNAs with IL-6/IL-6R signaling pathway.
